Possible Homo sapiens genes, matched automatically to the figure's text: RAD50, MRE11, WEE1

Caption: Homology-directed repair pathway determination and its favorable cell contexts. Activation of the MRN complex and P53/SOG1 triggers the activation of cell cycle checkpoint proteins such as CDKB1 (G2/M checkpoint) and CYCB1 (S phase checkpoint) or NAC-type transcription factors ANAC044 and ANAC085 (S/G2 checkpoints) or WEE1 kinase for cell cycle arrest
Paper: Challenges and Perspectives in Homology-Directed Gene Targeting in Monocot Plants. Tien Van Vu, et al. Rice (N Y). 2019;12:95. PMC6923311, F4
Pathway figure: Homology-directed repair pathway determination and its favorable cell contexts
